# phenylalanine ammonia-lyase
KEGG ortholog K10775
Symbol: PAL
EC: 4.3.1.24

## Reactions catalysed
* L-Phenylalanine <=> trans-Cinnamate + Ammonia (R00697)

## Pathways
* Phenylalanine metabolism (map00360)
* Phenylpropanoid biosynthesis (map00940)
* Metabolic pathways (map01100)
* Biosynthesis of secondary metabolites (map01110)

## Modules
* Monolignol biosynthesis, phenylalanine/tyrosine => monolignol (M00039)
* Flavanone biosynthesis, phenylalanine => naringenin (M00137)

## Functional classification
* Enzymes > 4. Lyases > 4.3  Carbon-nitrogen lyases > 4.3.1  Ammonia-lyases > 4.3.1.24  phenylalanine ammonia-lyase

## Genes in model organisms
* Arabidopsis thaliana (thale cress): PAL1, PAL4, PAL2, PAL3
* Oryza sativa japonica (Japanese rice): 4330036, 4330037, PAL06, 4336415, 4338861, 4351235, 4352358

## Cross-references
* GO: 0045548

## References
* Cochrane FC et al. The Arabidopsis phenylalanine ammonia lyase gene family: kinetic characterization of the four PAL isoforms. Phytochemistry 65:1557-64 (2004) doi:10.1016/j.phytochem.2004.05.006
* Watts KT et al. Discovery of a substrate selectivity switch in tyrosine ammonia-lyase, a member of the aromatic amino acid lyase family. Chem Biol 13:1317-26 (2006) doi:10.1016/j.chembiol.2006.10.008
